Hexose metabolism in Streptococcus thermophilus

Class: Carbohydrate metabolism

Member: Aldose 1-epimerase, gene galM, UniProt P21955, EC 5.1.3.3
  alpha-D-glucose = beta-D-glucose [RHEA:10264]
  Function: Mutarotase converts alpha-aldose to the beta-anomer. It is active on D-glucose, L-arabinose, D-xylose, D-galactose, maltose and lactose (By similarity).
